MNXR199807: reaction in the MetaNetX namespace

Reaction: S-adenosyl-L-homocysteine (MNXM1102167) + 5'-deoxyadenosine (MNXM1103313) + FMN (MNXM1364147) + a 7-methylmenaquinone (MNXM1562662) + L-methionine (MNXM738804) = FMNH2 (MNXM1107623) + 2 S-adenosyl-L-methionine (MNXM1363767) + a menaquinone (MNXM732747)
Not balanced or not checked.
Compounds:
- S-adenosyl-L-homocysteine (MNXM1102167; chebi:57856), C14H20N6O5S, charge 0, SMILES NC1=NC=NC2=C1N=CN2[C@@H]1O[C@H](CSCC[C@H]([NH3+])C(=O)[O-])[C@@H](O)[C@H]1O
- 5'-deoxyadenosine (MNXM1103313; chebi:17319), C10H13N5O3, charge 0, SMILES C[C@H]1O[C@@H](N2C=NC3=C2N=CN=C3N)[C@H](O)[C@@H]1O
- FMN (MNXM1364147; chebi:17621), C17H21N4O9P, charge 0, SMILES CC1=C(C)C=C2C(=C1)N=C1C(=O)NC(=O)N=C1N2C[C@H](O)[C@H](O)[C@H](O)COP(=O)(O)O
- a 7-methylmenaquinone (MNXM1562662; metacycM:7-Methylmenaquinones), C17H17O2*, charge 0, SMILES [*]C/C(C)=C/CC1=C(C)C(=O)C2=CC(C)=CC=C2C1=O
- L-methionine (MNXM738804; chebi:57844), C5H11NO2S, charge 0, SMILES CSCC[C@H]([NH3+])C(=O)[O-]
- FMNH2 (MNXM1107623; chebi:57618), C17H21N4O9P, charge -2, SMILES CC1=C(C)C=C2C(=C1)NC1=C(NC(=O)NC1=O)N2C[C@H](O)[C@H](O)[C@H](O)COP(=O)([O-])[O-]
- S-adenosyl-L-methionine (MNXM1363767; chebi:59789), C15H23N6O5S, charge 1, SMILES C[S+](CC[C@H]([NH3+])C(=O)[O-])C[C@H]1O[C@@H](N2C=NC3=C2N=CN=C3N)[C@H](O)[C@@H]1O
- a menaquinone (MNXM732747; metacycM:Menaquinones), C16H15O2*, charge 0, SMILES [*]C/C(C)=C/CC1=C(C)C(=O)C2=CC=CC=C2C1=O
EC numbers: 2.1.1.M96

The same reaction in each source database:
- MetaCyc RXN-23116: 2 S-adenosyl-L-methionine + a menaquinone + a reduced flavodoxin => a 7-methylmenaquinone + S-adenosyl-L-homocysteine + L-methionine + 5'-deoxyadenosine + an oxidized flavodoxin + 2 H+
